MNXR186382: reaction in the MetaNetX namespace

Reaction: NADH (MNXM10) + bacteriochlorophyllide b (MNXM1100703) + H(+) (MNXM1) = 3-deacetyl-3-(1-hydroxyethyl)-bacteriochlorophyllide g (MNXM1100717) + NAD(+) (MNXM8)
Mass and charge balanced.

The same reaction in each source database:
- ModelSEED rxn45588: NAD + 3-deacetyl-3-(1-hydroxyethyl)-bacteriochlorophyllide g = NADH + H+ + bacteriochlorophyllide b
